MNXR201895: reaction in the MetaNetX namespace

Reaction: PMF [side 1] + malonate [side 2] + phosphate [side 1] = PMF [side 2] + malonate [side 1] + phosphate [side 2]
Mass and charge balanced. Transport between compartments.
Compounds:
- PMF (MNXM01; mnx:PMF), H, charge 1, SMILES [H+]
- malonate (MNXM730881; chebi:15792), C3H2O4, charge -2, SMILES O=C([O-])CC(=O)[O-]
- phosphate (MNXM9; chebi:43474), HO4P, charge -2, SMILES [H]OP(=O)([O-])[O-]

The same reaction in each source database:
- Rhea 73387: malonate(out) + phosphate(in) + H(+)(in) = malonate(in) + phosphate(out) + H(+)(out)
